Caption: Schematic diagram illustrating the mechanism by which platyconic acid A (PA) inhibits hepatic stellate cell (HSC) activation. PA significantly suppressed α-SMA and collagen Iα1 expression in rat HSCs by blocking the transforming growth factor (TGF)-β1-dependent SMAD signaling pathways and TGF-β1-independent non-SMAD signaling pathways. The mechanism of the TGF-β1-dependent SMAD signaling pathway involved attenuation of smad2/3 by enhancing smad7 and the PPARγ. The mechanism of the TGF-β1-independent non-SMAD signaling pathway involved inhibition of Akt and ERK1/2. Therefore, PA, the active component of Platycodi radix-derived saponin, is a useful chemotherapeutic agent that may prevent HSCs activation.
Paper: Platyconic Acid A, Platycodi Radix-Derived Saponin, Suppresses TGF-β1-Induced Activation of Hepatic Stellate Cells via Blocking SMAD and Activating the PPARγ Signaling Pathway. Jae Ho Choi, et al. Cells. 2019 Dec;8(12):1544. PMC6952772, F8
Pathway figure: Schematic diagram illustrating the mechanism by which platyconic acid A (PA) inhibits hepatic stellate cell (HSC) activation
